N-acetylglucosamine PTS system EIICBA or EIICB component
KEGG ortholog K02804
Symbol: nagE
EC: 2.7.1.193

## Reactions catalysed
- Protein N(pi)-phospho-L-histidine + N-Acetyl-D-glucosamine <=> Protein histidine + N-Acetyl-D-glucosamine 6-phosphate (R05199)

## Pathways
- Amino sugar and nucleotide sugar metabolism (map00520)
- Phosphotransferase system (PTS) (map02060)

## Functional classification
- KEGG Orthology (KO) > Brite Hierarchies > Protein families: signaling and cellular processes > Transporters
- Enzymes > 2. Transferases > 2.7  Transferring phosphorus-containing groups > 2.7.1  Phosphotransferases with an alcohol group as acceptor > 2.7.1.193  protein-Npi-phosphohistidine---N-acetyl-D-glucosamine phosphotransferase
- Transporters > Phosphotransferase system (PTS) > Enzyme II > N-Acetylglucosamine-specific II component

## Genes in model organisms
- Escherichia coli K-12 MG1655: nagE
- Bacillus subtilis subsp. subtilis 168: nagP
- Pseudomonas aeruginosa PAO1: PA3761

## Cross-references
- COG: COG1263 COG1264 COG2190
- GO: 0008982 0090586
- TC: 4.A.1.1.2 4.A.1.1.5 4.A.1.1.7 4.A.1.1.15

## References
- Plumbridge J. An alternative route for recycling of N-acetylglucosamine from peptidoglycan involves the N-acetylglucosamine phosphotransferase system in Escherichia coli. J Bacteriol 191:5641-7 (2009) doi:10.1128/JB.00448-09
